Curated chemical-gene interactions, Comparative Toxicogenomics Database
Organism: Homo sapiens

The compound results in increased expression of mRNA:
- ALDH3A1, ATF4, DDIT3, EIF2AK3, ERN1, GSTP1, HMOX1, HSPA5, NFE2L2, P4HB, XBP1 (PMID 31227482)

The compound results in increased expression of protein:
- ALDH3A1, ATF4, DDIT3, EIF2AK3, ERN1, GSTP1, HMOX1, HSPA5, NFE2L2, P4HB, XBP1 (PMID 31227482)

The compound analog binds to protein:
- VDAC1, VDAC2 (PMID 32546528)

The compound results in increased activity of protein:
- CASP3 (PMID 27255112)

The compound results in decreased expression of protein:
- MKI67 (PMID 31597662)

The compound results in increased degradation of protein:
- NDUFA9 (PMID 25973307)

Interactions in context:
- VDAC1 inhibits the reaction [the compound affects the localization of BAX protein] (PMID 32546528)
- VDAC2 inhibits the reaction [the compound affects the localization of BAX protein] (PMID 32546528)
- HMOX1 protein results in increased susceptibility to the compound (PMID 31227482)
- the compound binds to and affects the folding of and affects the localization of HMOX1 protein (PMID 31227482)
- VDAC1 affects the susceptibility to the compound (PMID 32546528)
- VDAC1 inhibits the reaction [the compound results in increased abundance of Reactive Oxygen Species] (PMID 32546528)
- VDAC2 affects the susceptibility to the compound (PMID 32546528)
- VDAC2 inhibits the reaction [the compound results in increased abundance of Reactive Oxygen Species] (PMID 32546528)

Effects on cell and tissue processes:
- the compound results in increased activation of cysteine-type endopeptidase activity involved in apoptotic process, in Lung, Cell Line, Tumor (PMID 27255112)
- the compound affects canonical glycolysis, in Lung, Cell Line, Tumor, Mitochondria (PMID 27255112)
- [the compound results in decreased tubulin complex assembly] which results in increased cell death, in Cell Line, Tumor (PMID 27391350)
- the compound results in increased cell death, in Cell Line, Tumor (PMID 27391350)
- the compound affects cell redox homeostasis, in Lung, Cell Line, Tumor, Mitochondria (PMID 27255112)
- the compound results in decreased mitochondrial ATP synthesis coupled electron transport, in Lung, Cell Line, Tumor, Mitochondria (PMID 27255112)
- the compound results in decreased mitochondrial electron transport, NADH to ubiquinone, in HEK293 Cells, Mitochondria (PMID 25973307)
- the compound results in decreased mitochondrial electron transport, ubiquinol to cytochrome c, in HEK293 Cells, Mitochondria (PMID 25973307)
- the compound results in increased positive regulation of apoptotic process, in Lung, Cell Line, Tumor (PMID 31227482)
- VDAC1 inhibits the reaction [the compound affects positive regulation of apoptotic process], in Lung, Cell Line, Tumor, Mitochondria (PMID 32546528)
- VDAC2 inhibits the reaction [the compound affects positive regulation of apoptotic process], in Lung, Cell Line, Tumor, Mitochondria (PMID 32546528)
- [the compound results in increased positive regulation of hydrogen peroxide biosynthetic process] which results in increased abundance of Hydrogen Peroxide, in Lung, Cell Line, Tumor (PMID 27255112)
- Acetylcysteine inhibits the reaction [[the compound results in increased positive regulation of reactive oxygen species biosynthetic process] which results in increased abundance of Reactive Oxygen Species], in Cell Line, Tumor, Mitochondria (PMID 27391350)
- [the compound results in increased positive regulation of reactive oxygen species biosynthetic process] which results in increased abundance of Reactive Oxygen Species, in Lung, Cell Line, Tumor (PMID 31227482)
- [the compound results in increased positive regulation of reactive oxygen species biosynthetic process] which results in increased abundance of Reactive Oxygen Species, in Cell Line, Tumor, Mitochondria (PMID 27391350)
- VDAC1 inhibits the reaction [the compound results in increased positive regulation of release of cytochrome c from mitochondria], in Lung, Cell Line, Tumor, Mitochondria (PMID 32546528)
- VDAC2 inhibits the reaction [the compound results in increased positive regulation of release of cytochrome c from mitochondria], in Lung, Cell Line, Tumor, Mitochondria (PMID 32546528)
- the compound results in decreased regulation of mitochondrial membrane permeability, in HEK293 Cells, Mitochondrial Membranes (PMID 25973307)
- VDAC1 inhibits the reaction [the compound affects regulation of mitochondrial membrane permeability], in Lung, Cell Line, Tumor, Mitochondria, Mitochondrial Membranes (PMID 32546528)
- VDAC2 inhibits the reaction [the compound affects regulation of mitochondrial membrane permeability], in Lung, Cell Line, Tumor, Mitochondria, Mitochondrial Membranes (PMID 32546528)
- the compound results in decreased regulation of potassium:proton exchanging ATPase activity, in Lung, Cell Line, Tumor, Mitochondria (PMID 27255112)
- the compound results in decreased tubulin complex assembly, in Cell Line, Tumor (PMID 27391350)

Compound: ME-344 (MeSH C000597890)
